Corynebacterium tuberculostearicum strain DSM 44922 (BioModels MODEL2407310001): Tryptophan metabolism
Organism: Corynebacterium tuberculostearicum
3 reactions.
The model assigns no subsystems; reactions are grouped by the KEGG pathway of their KEGG reaction, so a group may be only a fragment of its pathway.

1. 3-hydroxyacyl-CoA dehydratase (3-hydroxybutanoyl-CoA) (ECOAH1), EC 4.2.1.150, 4.2.1.17, 4.2.1.55
   (S)-3-Hydroxybutanoyl-CoA <=> Crotonoyl-CoA + H2O  (cytosol)

2. 3-hydroxyacyl-CoA dehydrogenase (acetoacetyl-CoA) (HACD1i), EC 1.1.1.35
   (S)-3-Hydroxybutanoyl-CoA + NAD+ => Acetoacetyl-CoA + H+ + NADH  (cytosol)

3. 3-ketoacyl-CoA thiolase (KAT1), EC 2.3.1.9
   Acetoacetyl-CoA + CoA => 2 Acetyl-CoA  (cytosol)